MNXR121856: RXN-6541.c

Reaction: gibberellin A13 + CO2 + succinate = 2-oxoglutarate + 3 H(+) + O2 + gibberellin A25
Mass and charge balanced.
Compounds:
- gibberellin A13 (MNXM11613; chebi:72598), C20H26O7, charge 0, SMILES C=C1C[C@]23C[C@H]1CC[C@H]2[C@]1(C(=O)O)CC[C@H](O)[C@@](C)(C(=O)O)[C@H]1[C@@H]3C(=O)O
- CO2 (MNXM13; chebi:16526), CO2, charge 0, SMILES O=C=O
- succinate (MNXM25; chebi:30031), C4H4O4, charge -2, SMILES O=C([O-])CCC(=O)[O-]
- 2-oxoglutarate (MNXM1368744; chebi:16810), C5H4O5, charge -2, SMILES O=C([O-])CCC(=O)C(=O)[O-]
- H(+) (MNXM1; mnx:PROTON), H, charge 1, SMILES [H+]
- O2 (MNXM735438; chebi:15379), O2, charge 0, SMILES O=O
- gibberellin A25 (MNXM8623; chebi:143959), C20H23O6, charge -3, SMILES C=C1C[C@]23C[C@H]1CC[C@H]2[C@]1(C(=O)[O-])CCC[C@@](C)(C(=O)[O-])[C@H]1[C@@H]3C(=O)[O-]
EC numbers: 1.14.11; 1.14.11.-

The same reaction in each source database:
- MetaCyc RXN-6541: gibberellin A25 + 2-oxoglutarate + dioxygen => gibberellin A13 + succinate + CO2
- ModelSEED rxn24168 (RXN-6541.c): O2 + 2-Oxoglutarate + GA25 = CO2 + Succinate + GA13
